Reaction: actinorhodin (MNXM1371667) = Dihydrokalafungin (MNXM3977)
Not balanced or not checked.
Compounds:
- actinorhodin (MNXM1371667; chebi:2448), C32H26O14, charge 0, SMILES C[C@H]1O[C@H](CC(=O)O)CC2=C1C(=O)C1=C(C2=O)C(O)=CC(C2=C(O)C3=C(C(=O)C4=C(C3=O)[C@@H](C)O[C@H](CC(=O)O)C4)C(O)=C2)=C1O
- Dihydrokalafungin (MNXM3977; chebi:31491), C16H14O6, charge 0, SMILES C[C@H]1O[C@H](CC(=O)O)CC2=C1C(=O)C1=C(C=CC=C1O)C2=O

The same reaction in each source database:
- ModelSEED: Dihydrokalafungin = Actinorhodin

Names: R06697

Source identifiers: ModelSEED rxn04529
MetaNetX MNXR134722
